Pathway: isopentenyl diphosphate biosynthesis via DXP pathway
Organism: Porphyromonas gingivalis (strain ATCC 33277 / DSM 20709 / CIP 103683 / JCM 12257 / NCTC 11834 / 2561)

Class: Isoprenoid biosynthesis

Sub-pathway: isopentenyl diphosphate from 1-deoxy-D-xylulose 5-phosphate
Step 1 of 6: 1-deoxy-D-xylulose 5-phosphate reductoisomerase, gene dxr (PGN_1151), UniProt B2RJX5, EC 1.1.1.267
  1-deoxy-D-xylulose 5-phosphate + NADPH + H(+) => 2-C-methyl-D-erythritol 4-phosphate + NADP(+) [RHEA:13717]
  Cofactors: Mg(2+), Mn(2+)
  Function: Catalyzes the NADPH-dependent rearrangement and reduction of 1-deoxy-D-xylulose-5-phosphate (DXP) to 2-C-methyl-D-erythritol 4-phosphate (MEP).
  Evidence for the pathway: by sequence model
Step 2 of 6: 2-C-methyl-D-erythritol 4-phosphate cytidylyltransferase, gene ispD (PGN_0841), UniProt B2RJ15, EC 2.7.7.60
  2-C-methyl-D-erythritol 4-phosphate + CTP + H(+) = 4-CDP-2-C-methyl-D-erythritol + diphosphate [RHEA:13429]
  Evidence for the pathway: by sequence model
Step 3 of 6: 4-diphosphocytidyl-2-C-methyl-D-erythritol kinase, gene ispE (PGN_1012), UniProt B2RJI6, EC 2.7.1.148
  4-CDP-2-C-methyl-D-erythritol + ATP = 4-CDP-2-C-methyl-D-erythritol 2-phosphate + ADP + H(+) [RHEA:18437]
  Evidence for the pathway: by sequence model
Step 4 of 6: 2-C-methyl-D-erythritol 2,4-cyclodiphosphate synthase, gene ispF (PGN_0024), UniProt B2RGP8, EC 4.6.1.12
  4-CDP-2-C-methyl-D-erythritol 2-phosphate = 2-C-methyl-D-erythritol 2,4-cyclic diphosphate + CMP [RHEA:23864]
  Cofactors: a divalent metal cation
  Function: Involved in the biosynthesis of isopentenyl diphosphate (IPP) and dimethylallyl diphosphate (DMAPP), two major building blocks of isoprenoid compounds. Catalyzes the conversion of 4-diphosphocytidyl-2-C-methyl-D-erythritol 2-phosphate (CDP-ME2P) to 2-C-methyl-D-erythritol 2,4-cyclodiphosphate (ME-CPP) with a corresponding release of cytidine 5-monophosphate (CMP).
  Evidence for the pathway: by sequence model
